MNXR183057: reaction in the MetaNetX namespace

Reaction: CMP (MNXM1103302) + Sialyl-3-paragloboside (MNXM739851) = a beta-D-Gal-(1->3)-beta-D-GlcNAc-(1->3)-beta-D-Gal-(1->4)-beta-D-Glc-(1<->1')-Cer(d18:1(4E)) (MNXM1103929) + CMP-N-acetyl-beta-neuraminate (MNXM1103953)
Not balanced or not checked.
Compounds:
- CMP (MNXM1103302; chebi:60377), C9H12N3O8P, charge -2, SMILES NC1=NC(=O)N([C@@H]2O[C@H](COP(=O)([O-])[O-])[C@@H](O)[C@H]2O)C=C1
- Sialyl-3-paragloboside (MNXM739851; seedM:cpd21550)
- a beta-D-Gal-(1->3)-beta-D-GlcNAc-(1->3)-beta-D-Gal-(1->4)-beta-D-Glc-(1<->1')-Cer(d18:1(4E)) (MNXM1103929; chebi:17292), C45H79N2O23*, charge 0, SMILES [*]C(=O)N[C@@H](CO[C@@H]1O[C@H](CO)[C@@H](O[C@@H]2O[C@H](CO)[C@H](O)[C@H](O[C@@H]3O[C@H](CO)[C@@H](O)[C@H](O[C@@H]4O[C@H](CO)[C@H](O)[C@H](O)[C@H]4O)[C@H]3NC(C)=O)[C@H]2O)[C@H](O)[C@H]1O)[C@H](O)/C=C/CCCCCCCCCCCCC
- CMP-N-acetyl-beta-neuraminate (MNXM1103953; chebi:57812), C20H29N4O16P, charge -2, SMILES CC(=O)N[C@H]1[C@H]([C@H](O)[C@H](O)CO)O[C@](OP(=O)([O-])OC[C@H]2O[C@@H](N3C=CC(N)=NC3=O)[C@H](O)[C@@H]2O)(C(=O)[O-])C[C@@H]1O

The same reaction in each source database:
- ModelSEED rxn39590: CMP-N-acetylneuraminate + Lc4Cer = CMP + Sialyl-3-paragloboside
